MNXR123069: RXN-9907.c

Reaction: (1R,2S)-5-chloro-3-methylcyclohexa-3,5-diene-1,2-diol (MNXM10290) + NAD(+) (MNXM8) = NADH (MNXM10) + H(+) (MNXM1) + 5-chloro-3-methylcatechol (MNXM8164)
Mass and charge balanced.
Compounds:
- (1R,2S)-5-chloro-3-methylcyclohexa-3,5-diene-1,2-diol (MNXM10290; metacycM:CPD-10655), C7H9ClO2, charge 0, SMILES CC1=CC(Cl)=C[C@@H](O)[C@H]1O
- NAD(+) (MNXM8; chebi:57540), C21H26N7O14P2, charge -1, SMILES NC(=O)C1=CC=C[N+]([C@@H]2O[C@H](COP(=O)([O-])OP(=O)([O-])OC[C@H]3O[C@@H](N4C=NC5=C4N=CN=C5N)[C@H](O)[C@@H]3O)[C@@H](O)[C@H]2O)=C1
- NADH (MNXM10; chebi:57945), C21H27N7O14P2, charge -2, SMILES NC(=O)C1=CN([C@@H]2O[C@H](COP(=O)([O-])OP(=O)([O-])OC[C@H]3O[C@@H](N4C=NC5=C4N=CN=C5N)[C@H](O)[C@@H]3O)[C@@H](O)[C@H]2O)C=CC1
- H(+) (MNXM1; mnx:PROTON), H, charge 1, SMILES [H+]
- 5-chloro-3-methylcatechol (MNXM8164; chebi:28288), C7H7ClO2, charge 0, SMILES CC1=CC(Cl)=CC(O)=C1O
EC numbers: 1.3.1.119 (chlorobenzene dihydrodiol dehydrogenase)

The same reaction in each source database:
- MetaCyc RXN-9907: (1R,2S)-5-chloro-3-methylcyclohexa-3,5-diene-1,2-diol + NAD+ => 5-chloro-3-methylcatechol + NADH + H+
- ModelSEED rxn25926 (RXN-9907.c): NAD + 5-chloro-3-methyl benzene dihydrodiol = NADH + H+ + 5-Chloro-3-methylcatechol
